MNXR167290: reaction in the MetaNetX namespace

Reaction: CO2 (MNXM13) + (E)-1,3-pentadiene (MNXM146719) = H(+) (MNXM1) + (E,E)-sorbate (MNXM740620)
Mass and charge balanced.
Compounds:
- CO2 (MNXM13; chebi:16526), CO2, charge 0, SMILES O=C=O
- (E)-1,3-pentadiene (MNXM146719; chebi:74165), C5H8, charge 0, SMILES C=C/C=C/C
- H(+) (MNXM1; mnx:PROTON), H, charge 1, SMILES [H+]
- (E,E)-sorbate (MNXM740620; chebi:77869), C6H7O2, charge -1, SMILES C/C=C/C=C/C(=O)[O-]

The same reaction in each source database:
- Rhea 37227: (E,E)-sorbate + H(+) = (E)-1,3-pentadiene + CO2
